ACACA (Homo sapiens): relations recorded in KEGG
The pairs below are inferred automatically from reactions and complexes. Any citations are for those, not for the pair itself.

ACACA catalyses a step that follows the step catalysed by ACAA1 [PMID 6766863, 11330072, 20952656]; GCAT.
ACACA catalyses a step that precedes the step catalysed by ACAA1; CHAT; GCAT; GNPNAT1.